Pathway: IMP biosynthesis via de novo pathway
Organism: Streptomyces avermitilis (strain ATCC 31267 / DSM 46492 / JCM 5070 / NBRC 14893 / NCIMB 12804 / NRRL 8165 / MA-4680)

Class: Purine metabolism

Sub-pathway: 5-amino-1-(5-phospho-D-ribosyl)imidazole from N(2)-formyl-N(1)-(5-phospho-D-ribosyl)glycinamide
Step 1 of 2: Phosphoribosylformylglycinamidine synthase subunit PurL, gene purL (SAV_4138), UniProt Q82FW4, EC 6.3.5.3
  N(2)-formyl-N(1)-(5-phospho-beta-D-ribosyl)glycinamide + L-glutamine + ATP + H2O = 2-formamido-N(1)-(5-O-phospho-beta-D-ribosyl)acetamidine + L-glutamate + ADP + phosphate + H(+) [RHEA:17129]
  Location: Cytoplasm
  Evidence for the pathway: by sequence model
Step 1 of 2: Phosphoribosylformylglycinamidine synthase subunit PurQ, gene purQ (SAV_4139), UniProt Q82FW3, EC 6.3.5.3, 3.5.1.2
  N(2)-formyl-N(1)-(5-phospho-beta-D-ribosyl)glycinamide + L-glutamine + ATP + H2O = 2-formamido-N(1)-(5-O-phospho-beta-D-ribosyl)acetamidine + L-glutamate + ADP + phosphate + H(+) [RHEA:17129]
  L-glutamine + H2O = L-glutamate + NH4(+) [RHEA:15889]
  Location: Cytoplasm
  Evidence for the pathway: by sequence model

Sub-pathway: 5-amino-1-(5-phospho-D-ribosyl)imidazole-4-carboxamide from 5-amino-1-(5-phospho-D-ribosyl)imidazole-4-carboxylate
Step 1 of 2: Phosphoribosylaminoimidazole-succinocarboxamide synthase, gene purC (SAV_4146), UniProt Q82FV6, EC 6.3.2.6
  5-amino-1-(5-phospho-D-ribosyl)imidazole-4-carboxylate + L-aspartate + ATP = (2S)-2-[5-amino-1-(5-phospho-beta-D-ribosyl)imidazole-4-carboxamido]succinate + ADP + phosphate + 2 H(+) [RHEA:22628]
  Evidence for the pathway: by sequence model
